Automatic matches of the figure's words to Homo sapiens gene names (unchecked): CDC42

Caption: The MAPK pathway in Saccharomyces cerevisiae consists in a cascade of four successive kinases: Ste20, Ste11, Ste7 and a MAPK. In the results presented in the text, two MAPK are studied, Fus3 and Kss1. Activation of Kss1 has been recognized to be predominant during filamentation while Fus3 is relevant for the mating response. During mating, a scaffold protein, Ste5 is recruited to the membrane and bind to Ste11, Ste7 and Fus3. When activated, the Rho family protein cdc42, a small GTPase localized to the plasma membrane, binds and activates Ste20 through a CRIB domain. Ste20 remains at the plasma membrane. This point is the start of the cascade of reactions where a kinase activates the next kinase by phosphorylation. Ste20 activates the MAPK kinase kinase Ste11, which in turn activates a MAPK kinase, Ste7, which activates two different MAPKs, Kss1 and Fus3.
Paper: Membrane Recruitment of Scaffold Proteins Drives Specific Signaling. Frédéric Pincet. PLoS One. 2007;2(10):e977. PMC1991591, F2
Pathway figure: Membrane Recruitment of Scaffold Proteins Drives Specific Signaling
